RBM6 (Homo sapiens): relations recorded in Comparative Toxicogenomics Database
Gene-to-gene relations here were derived automatically, often by joining two papers through a shared chemical. They need not mean that one gene acts on the other.

RBM6 has its expression controlled by INS [PMID 28628672].
RBM6 has its state changed by ABCB1 [PMID 25728017, 28903495]; ALAD [PMID 16341691, 19515364, 20510440, 28903495, 30025905, 30081045]; ALDH2 [PMID 28212632, 28903495]; BACH1 [PMID 28903495, 36096218]; GCLM [PMID 25728017, 28903495]; GSTT1 [PMID 25728017, 28903495]; HECTD4 [PMID 28212632, 28903495]; MT2A [PMID 22005883, 28903495]; MYL2 [PMID 28212632, 28903495]; OGA; SLC11A2 [PMID 25483413, 28903495]; SLC4A7 [PMID 17687451, 28903495]; STIM1 [PMID 24953315, 28903495]; TRPC1 [PMID 24953315, 28903495]; VDR [PMID 19515364, 20692022, 23433214, 28903495].
RBM6 is affected by 17beta-hydroxy-17-methylestra-4,9,11-trien-3-one [PMID 17010196]; 3-isobutyl-1-methyl-7H-xanthine [PMID 28628672]; 4,4'-sulfonyldiphenol [PMID 28628672]; Aflatoxin B2 alpha [PMID 30157460]; FR900359 [PMID 37730182]; N-methyl-N'-nitro-N-nitrosoguanidine [PMID 12634122]; Vincristine [PMID 23649840]; antimycin A [PMID 33512557]; aristolochic acid A [PMID 33212167]; benzo[a]pyrene diol epoxide I [PMID 19150397]; bisphenol A [PMID 25047013]; caffeine [PMID 35688186]; coumarin [PMID 35688186]; cyclosporin A [PMID 25562108]; deguelin [PMID 33512557]; dexamethasone [PMID 28628672]; enzyme inhibitor [PMID 23301498]; formaldehyde [PMID 20655997]; indometacin [PMID 28628672]; lead(0) [PMID 28903495]; methylmercury chloride [PMID 28001369]; methylparaben [PMID 31745603]; mono(2-ethyl-5-oxohexyl) phthalate [PMID 34478338]; nickel atom [PMID 23195993]; paracetamol [PMID 29067470].
RBM6 is affected by ribonucleotide; sodium arsenite [PMID 25493608]; sunitinib [PMID 31533062]; tebufenpyrad [PMID 33512557]; valproic acid [PMID 23179753, 29154799].